Relations of Homo sapiens LRRK2-DT in Comparative Toxicogenomics Database, through Pathway Commons

LRRK2-DT is affected by S-(1,2-dichlorovinyl)-L-cysteine [PMID 35811015]; lipopolysaccharide [PMID 35811015].